roxarsone (III) (cpd46567) in ModelSEED biochemistry

formula C6H5AsNO5, charge -1, mass 246.031; SMILES O=[N+]([O-])c1cc([As](O)O)ccc1[O-]; InChIKey YAODANCEJHIXBW-UHFFFAOYSA-M

Synonyms: (4-hydroxy-3-nitrophenyl)arsonous acid; Rox(III)

MetaCyc CPD-22656

Formed in:
- H+ [outside] + roxarsone (III) [inside] <=> H+ [inside] + roxarsone (III) [outside] (rxn59282)
- roxarsone (III) [inside] <=> roxarsone (III) [outside] (rxn59353)
Consumed in:
- 3 NADPH + 4 H+ + roxarsone (III) => 2 H2O + 3 NADP + (3-amino-4-hydroxyphenyl)arsonous acid (rxn57702)
- O2 + H+ + Donor-H2 + roxarsone (III) <=> Arsenite + Acceptor + 4-hydroxy-3-nitrocyclohexa-2,5-dien-1-one (rxn58842)
- H+ + 3 Donor-H2 + roxarsone (III) <=> 2 H2O + 3 Acceptor + (3-amino-4-hydroxyphenyl)arsonous acid (rxn59422)
- NADPH + O2 + roxarsone (III) => H2O + NADP + roxarsone (V) (rxn59862)
- 2 GSH + roxarsone (III) => 2 H2O + roxarsone (III)-glutathione complex (rxn60086)